Automatic matches of the figure's words to Homo sapiens gene names (unchecked): MAPK14, MAP2K1, MAP2K2, MAPK3, MAPK1, MAPK12, BCL2, MAPK11, MAPK13, NGFR

Caption: In vitro- At a low concentration (10 μM) Resveratrol activates the MAPK signalling pathway with a subsequent increase in the expression of p-CREB leading to proliferation, cell survival and differentiation. Resveratrol also independently activates SIRT1 proteins implicated in lifespan extension. However higher doses (>20 μM) inhibit the phosphorylation of the MAPK molecules with a parallel activation of activated caspase-3 inducing the apoptosis pathway. In vivo- The crosstalk between TrkA and p75NTR ligand has a complex role in regulating neural survival and death. Classic signaling modules, such as the MAPK cascade have been identified as downstream cellular events induced by TrkA activation. In aged rats decreased phosphorylation of TrkA is observed with a parallel increase in the expression of the death receptor p75NTR leading to neuronal cell death. Administration of Resveratrol (20 mg/kg body weight) turns the molecular switch around with an increase in phosphorylated levels of TrkA with a subsequent increase in MAPK and p-CREB leading to cell survival and maintenance. This is an original figure made by one of the co-authors Ankita Pandey for publication with this manuscript only.
Paper: Differential responses of Trans-Resveratrol on proliferation of neural progenitor cells and aged rat hippocampal neurogenesis. Vivek Kumar, et al. Sci Rep. 2016;6:28142. PMC4917886, F16
Pathway figure: Differential responses of Trans-Resveratrol on proliferation of neural progenitor cells and aged rat hippocampal neurogenesis
